TIR1, protein TRANSPORT INHIBITOR RESPONSE 1 (Arabidopsis thaliana)

Lipid-related gene in the LIPID MAPS Proteome Database (LMP011155). Gene ID 825473. UniProt Q570C0.

Synonyms: TRANSPORT INHIBITOR RESPONSE 1
Alternate names: protein TRANSPORT INHIBITOR RESPONSE 1
Summary: Encodes an auxin receptor that mediates auxin-regulated transcription. It contains leucine-rich repeats and an F-box and interacts with ASK1, ASK2 and AtCUL1 to form SCF-TIR1, an SCF ubiquitin ligase complex. Related to yeast Grr1p and human SKP2 proteins, involved in ubiquitin-mediated processes. Required for normal response to auxin and repressed in response to flagellin. As part of the SCF complex and in the presence of auxin, TIR1 interacts with Aux/IAA transcriptional repressor proteins and mediates their degradation.